Pathway figure: For PD-L1 modulation in HNSCC
Paper: Surveilling the Potential for Precision Medicine-driven PD-1/PD-L1-targeted Therapy in HNSCC. JE Mann, et al. J Cancer. 2017;8(3):332-344. PMC5332883, F1
Possible Homo sapiens genes, matched automatically to the figure's text: EGFR, PTEN, PDK1, PDK2, STAT1, PI3, STAT3
Possible Mus musculus genes, matched automatically to the figure's text: Egfr, Pten, Jak1, Jak2, Pdk1, Pdk2, Stat1, Stat3, Hif1a, Prkca

Caption: Potential for PD-L1 modulation in HNSCC. Members of the EGFR, STAT, PI3K, p53, and HIF-1α signaling pathways, all of which may be de-regulated in HNSCC, are shown. EGFR is aberrantly activated in HNSCC and may promote PD-L1 transcription via JAK/STAT or MEK/ERK signaling. IFN-γ induces PD-L1 transcription in HSCC via JAK/STAT signaling, and may also activate the PI3K signaling pathway, which regulates PD-L1 transcription in other cancers. HIF-1α binds directly to the PD-L1 promoter and correlates with high PD-L1 expression. p53 loss of function is common in HNSCC, and wild type p53 blocks PD-L1 translation via transcription of miR-34. Also shown are targeted small molecule inhibitors and biologics currently being evaluated in active clinical trials open to HNSCC patients. Red text indicates inhibitors for which efficacy in combination with PD-1/PD-L1 blockade is being evaluated. Table (lower right) is based upon data generated by the TCGA Research Network (http://cancergenome.nih.gov). The middle column denotes the percentage of 504 cases with alternations (mutations or copy number variations) in the indicated gene. Within this dataset, 35 of 106 cases in which p16 was assessed were designated HPV positive. The rightmost column denotes the percentage of HPV positive cases with alterations in the indicated gene .
